EC 3.4.22.38: cathepsin K (BRENDA) (part 6 of 16)
Reaction: Broad proteolytic activity. With small-molecule substrates and inhibitors, the major determinant of specificity is P2, which is preferably Leu, Met > Phe, and not Arg
Inhibitors (-) in Homo sapiens: 6-(4-chlorobenzyl)-7-(2-cyclopentylethyl)-7H-pyrrolo[2,3-d]pyrimidine-2-carbonitrile [Teno 2010]; 6-(4-chlorobenzyl)-7-(2-phenylethyl)-7H-pyrrolo[2,3-d]pyrimidine-2-carbonitrile [Teno 2010]; 6-(4-chlorobenzyl)-7-(3,3,3-trifluoropropyl)-7H-pyrrolo[2,3-d]pyrimidine-2-carbonitrile [Teno 2010]; 6-(4-chlorobenzyl)-7-(3-cyclohexylpropyl)-7H-pyrrolo[2,3-d]pyrimidine-2-carbonitrile [Teno 2010]; 6-(4-chlorobenzyl)-7-(4,4,4-trifluorobutyl)-7H-pyrrolo[2,3-d]pyrimidine-2-carbonitrile [Teno 2010]; 6-(4-chlorobenzyl)-7-(cyclohexylmethyl)-7H-pyrrolo[2,3-d]pyrimidine-2-carbonitrile [Teno 2010]; 6-(4-chlorobenzyl)-7-cyclohexyl-7H-pyrrolo[2,3-d]pyrimidine-2-carbonitrile [Teno 2010]; 6-(4-chlorobenzyl)-7-[2-(3-chlorophenyl)ethyl]-7H-pyrrolo[2,3-d]pyrimidine-2-carbonitrile [Teno 2010]; 6-(4-chlorobenzyl)-7-[2-(4-chlorophenyl)ethyl]-7H-pyrrolo[2,3-d]pyrimidine-2-carbonitrile [Teno 2010]; 6-(4-chlorobenzyl)-7-[2-(piperidin-1-yl)ethyl]-7H-pyrrolo[2,3-d]pyrimidine-2-carbonitrile [Teno 2010]; 6-(bromomethyl)-7-(2,2-dimethylpropyl)-7H-pyrrolo[2,3-d]pyrimidine-2-carbonitrile [Teno 2010]; 6-(cyclohexylamino)-9-[(2S,3R,4S,5R)-3,4-dihydroxy-5-(hydroxymethyl)tetrahydrofuran-2-yl]-9H-purine-2-carbonitrile [Teno 2010]; 6-(cyclohexylamino)-9-[2-(4-methylpiperazin-1-yl)ethyl]-9H-purine-2-carbonitrile [Teno 2010]; 6-(cyclohexylamino)pyrazine-2-carbonitrile [Teno 2010]; 6-(cyclohexylamino)pyridine-2-carbonitrile [Teno 2010]; 6-benzyl-7-(2,2,2-trifluoroethyl)-7H-pyrrolo[2,3-d]pyrimidine-2-carbonitrile [Teno 2010]; 6-benzyl-7-cyclohexyl-7H-pyrrolo[2,3-d]pyrimidine-2-carbonitrile [Teno 2010]; 6-[(1'-acetyl-2-oxospiro[indole-3,4'-piperidin]-1(2H)-yl)methyl]-7-(2,2-dimethylpropyl)-7H-pyrrolo[2,3-d]pyrimidine-2-carbonitrile [Teno 2010]; 6-[(4,5-dichloro-1H-imidazol-1-yl)methyl]-7-(2,2-dimethylpropyl)-7H-pyrrolo[2,3-d]pyrimidine-2-carbonitrile [Teno 2010]; 6-[(5,5-dimethyl-2,4-dioxo-1,3-oxazolidin-3-yl)methyl]-7-(2,2-dimethylpropyl)-7H-pyrrolo[2,3-d]pyrimidine-2-carbonitrile [Teno 2010]; 6-[(8-acetyl-1,3-dioxo-2,8-diazaspiro[4.5]dec-2-yl)methyl]-7-(2,2-dimethylpropyl)-7H-pyrrolo[2,3-d]pyrimidine-2-carbonitrile [Teno 2010]; 6-[(8-benzyl-1,3-dioxo-2,8-diazaspiro[4.5]dec-2-yl)methyl]-7-(2,2-dimethylpropyl)-7H-pyrrolo[2,3-d]pyrimidine-2-carbonitrile [Teno 2010]; 6-[4-[(diethylamino)methyl]benzyl]-7-(2,2-dimethylpropyl)-7H-pyrrolo[2,3-d]pyrimidine-2-carbonitrile [Teno 2010]; 6-[[8-(2,4-dimethoxyphenyl)-1,3-dioxo-2,8-diazaspiro[4.5]dec-2-yl]methyl]-7-(2,2-dimethylpropyl)-7H-pyrrolo[2,3-d]pyrimidine-2-carbonitrile [Teno 2010]
Inhibitors (-) in Homo sapiens: 7-(2,2-dimethylpropyl)-6-(1H-1,2,3-triazol-1-ylmethyl)-7H-pyrrolo[2,3-d]pyrimidine-2-carbonitrile [Teno 2010]; 7-(2,2-dimethylpropyl)-6-(1H-imidazol-1-ylmethyl)-7H-pyrrolo[2,3-d]pyrimidine-2-carbonitrile [Teno 2010]; 7-(2,2-dimethylpropyl)-6-[(1'-methyl-2-oxospiro[indole-3,4'-piperidin]-1(2H)-yl)methyl]-7H-pyrrolo[2,3-d]pyrimidine-2-carbonitrile [Teno 2010]; 7-(2,2-dimethylpropyl)-6-[(1,3-dioxo-2,8-diazaspiro[4.5]dec-2-yl)methyl]-7H-pyrrolo[2,3-d]pyrimidine-2-carbonitrile [Teno 2010]; 7-(2,2-dimethylpropyl)-6-[(2-oxospiro[indole-3,4'-piperidin]-1(2H)-yl)methyl]-7H-pyrrolo[2,3-d]pyrimidine-2-carbonitrile [Teno 2010]; 7-(2,2-dimethylpropyl)-6-[(5-fluoro-1'-methyl-2-oxospiro[indole-3,4'-piperidin]-1(2H)-yl)methyl]-7H-pyrrolo[2,3-d]pyrimidine-2-carbonitrile [Teno 2010]; 7-(2,2-dimethylpropyl)-6-[(5-methoxy-1'-methyl-2-oxospiro[indole-3,4'-piperidin]-1(2H)-yl)methyl]-7H-pyrrolo[2,3-d]pyrimidine-2-carbonitrile [Teno 2010]; 7-(2,2-dimethylpropyl)-6-[(pyridin-4-yloxy)methyl]-7H-pyrrolo[2,3-d]pyrimidine-2-carbonitrile [Teno 2010]; 7-(2,2-dimethylpropyl)-6-[4-(4-methylpiperazin-1-yl)benzyl]-7H-pyrrolo[2,3-d]pyrimidine-2-carbonitrile [Teno 2010]; 7-(2,2-dimethylpropyl)-6-[4-(morpholin-4-yl)benzyl]-7H-pyrrolo[2,3-d]pyrimidine-2-carbonitrile [Teno 2010]; 7-(2,2-dimethylpropyl)-6-[[2-oxo-1'-(propan-2-yl)spiro[indole-3,4'-piperidin]-1(2H)-yl]methyl]-7H-pyrrolo[2,3-d]pyrimidine-2-carbonitrile [Teno 2010]; 7-(2,2-dimethylpropyl)-6-[[4-(4-fluorophenyl)piperazin-1-yl]methyl]-7H-pyrrolo[2,3-d]pyrimidine-2-carbonitrile [Teno 2010]; 7-(2,2-dimethylpropyl)-6-[[8-(morpholin-4-ylacetyl)-1,3-dioxo-2,8-diazaspiro[4.5]dec-2-yl]methyl]-7H-pyrrolo[2,3-d]pyrimidine-2-carbonitrile [Teno 2010]; (2R)-3,3-dimethyl-1-(5-phenyl-1,3,4-oxadiazol-2-yl)butan-2-yl [(3S)-1,2-dioxo-1-[[(1S)-1-phenylethyl]amino]heptan-3-yl]carbamate [Pan 2010]; (2R)-3,3-dimethyl-1-[2-oxo-3-[4-(trifluoromethyl)phenyl]imidazolidin-1-yl]butan-2-yl [(3S)-1,2-dioxo-1-(1H-pyrazol-5-ylamino)heptan-3-yl]carbamate [Pan 2010]; (2R)-3,3-dimethyl-1-[3-[4-(trifluoromethyl)phenyl]-1H-pyrazol-1-yl]butan-2-yl [(3S)-1,2-dioxo-1-(1H-pyrazol-5-ylamino)heptan-3-yl]carbamate [Pan 2010]; (2R)-3,3-dimethyl-1-[4-[4-(trifluoromethyl)phenyl]-1H-imidazol-1-yl]butan-2-yl [(3S)-1,2-dioxo-1-(1,3-thiazol-2-ylamino)heptan-3-yl]carbamate [Pan 2010]; (2R)-3,3-dimethyl-1-[4-[4-(trifluoromethyl)phenyl]-1H-imidazol-1-yl]butan-2-yl [(3S)-1,2-dioxo-1-(1H-pyrazol-5-ylamino)heptan-3-yl]carbamate [Pan 2010]; (2R)-3,3-dimethyl-1-[4-[4-(trifluoromethyl)phenyl]-1H-pyrazol-1-yl]butan-2-yl [(3S)-1,2-dioxo-1-(1H-pyrazol-5-ylamino)heptan-3-yl]carbamate [Pan 2010]
Inhibitors (-) in Homo sapiens: (2S)-1-[5-(4-fluorophenyl)-1,3,4-oxadiazol-2-yl]-3,3-dimethylbutan-2-yl [(3S)-1,2-dioxo-1-[(pyridin-3-ylmethyl)amino]heptan-3-yl]carbamate [Pan 2010]; (2S)-1-[5-(4-fluorophenyl)-1,3,4-oxadiazol-2-yl]-3,3-dimethylbutan-2-yl [(3S)-1,2-dioxo-1-[[(1S)-1-phenylethyl]amino]heptan-3-yl]carbamate [Pan 2010]; (2S)-3,3-dimethyl-1-(5-phenyl-1,3,4-oxadiazol-2-yl)butan-2-yl [(3S)-1,2-dioxo-1-[[(1S)-1-phenylethyl]amino]heptan-3-yl]carbamate [Pan 2010]; (2S)-3,3-dimethyl-1-[5-[4-(trifluoromethyl)phenyl]-1,3,4-oxadiazol-2-yl]butan-2-yl [(3S)-1,2-dioxo-1-[(2-oxo-1,3-oxazolidin-3-yl)amino]heptan-3-yl]carbamate [Pan 2010]; (2S)-3-methyl-1-(5-phenyl-1,3,4-oxadiazol-2-yl)butan-2-yl [(3S)-1,2-dioxo-1-[[(1S)-1-phenylethyl]amino]heptan-3-yl]carbamate [Pan 2010]; (3S)-1-(1H-indol-6-ylcarbonyl)-4,4-dimethylpyrrolidin-3-yl [(3S)-1,2-dioxo-1-[[(1R)-1-phenylethyl]amino]heptan-3-yl]carbamate [Pan 2010]; (3S)-1-(2,2-dimethylpropoxy)-4,4-dimethylpyrrolidin-3-yl [(3S)-1,2-dioxo-1-[[(1R)-1-phenylethyl]amino]heptan-3-yl]carbamate [Pan 2010]; (3S)-1-(benzylcarbamoyl)-4,4-dimethylpyrrolidin-3-yl [(3S)-1,2-dioxo-1-[[(1R)-1-phenylethyl]amino]heptan-3-yl]carbamate [Pan 2010]; (3S)-1-(benzylsulfonyl)-4,4-dimethylpyrrolidin-3-yl [(3S)-1,2-dioxo-1-[[(1R)-1-phenylethyl]amino]heptan-3-yl]carbamate [Pan 2010]; (3S)-1-(biphenyl-4-ylcarbonyl)-4,4-dimethylpyrrolidin-3-yl [(3S)-1,2-dioxo-1-[[(1R)-1-phenylethyl]amino]heptan-3-yl]carbamate [Pan 2010]; (3S)-1-(dicyclopentylmethoxy)-4,4-dimethylpyrrolidin-3-yl [(3S)-1,2-dioxo-1-[[(1R)-1-phenylethyl]amino]heptan-3-yl]carbamate [Pan 2010]; (3S)-1-(heptan-4-yloxy)-4,4-dimethylpyrrolidin-3-yl [(3S)-1,2-dioxo-1-[[(1R)-1-phenylethyl]amino]heptan-3-yl]carbamate [Pan 2010]; (3S)-1-([(2R)-1-[5-(4-fluorophenyl)-1,3,4-oxadiazol-2-yl]-3,3-dimethylbutan-2-yl]oxy)-4,4-dimethylpyrrolidin-3-yl [(3S)-1,2-dioxo-1-[[(3S)-2-oxopiperidin-3-yl]amino]heptan-3-yl]carbamate [Pan 2010]; (3S)-1-([(3S)-1-[(3,5-dimethyl-1,2-oxazol-4-yl)carbonyl]-4,4-dimethylpyrrolidin-3-yl]oxy)-4,4-dimethylpyrrolidin-3-yl [(3S)-1,2-dioxo-1-[[(1R)-1-phenylethyl]amino]heptan-3-yl]carbamate [Pan 2010]; (3S)-1-benzyl-4,4-dimethylpyrrolidin-3-yl [(3S)-1,2-dioxo-1-[[(1R)-1-phenylethyl]amino]heptan-3-yl]carbamate [Pan 2010]; (3S)-1-tert-butoxy-4,4-dimethylpyrrolidin-3-yl [(3S)-1,2-dioxo-1-[(thiophen-2-ylmethyl)amino]heptan-3-yl]carbamate [Pan 2010]; (3S)-1-tert-butoxy-4,4-dimethylpyrrolidin-3-yl [(3S)-1-(ethylamino)-1,2-dioxoheptan-3-yl]carbamate [Pan 2010]; (3S)-1-[(1-benzylcyclobutyl)methoxy]-4,4-dimethylpyrrolidin-3-yl [(3S)-1,2-dioxo-1-[[(1R)-1-phenylethyl]amino]heptan-3-yl]carbamate [Pan 2010]
Inhibitors (-) in Homo sapiens: (3S)-1-[(2,4-dimethylpentan-3-yl)oxy]-4,4-dimethylpyrrolidin-3-yl [(3S)-1,2-dioxo-1-[[(1R)-1-phenylethyl]amino]heptan-3-yl]carbamate [Pan 2010]; (3S)-1-[(3,3-dimethylbutan-2-yl)oxy]-4,4-dimethylpyrrolidin-3-yl [(3S)-1,2-dioxo-1-[[(1R)-1-phenylethyl]amino]heptan-3-yl]carbamate [Pan 2010]; (3S)-1-[[(2R)-3,3-dimethyl-1-[5-[4-(trifluoromethyl)phenyl]-1,3,4-oxadiazol-2-yl]butan-2-yl]oxy]-4,4-dimethylpyrrolidin-3-yl [(3S)-1,2-dioxo-1-(1H-pyrazol-5-ylamino)heptan-3-yl]carbamate [Pan 2010]; (3S)-1-[[(2R)-3,3-dimethyl-1-[5-[4-(trifluoromethyl)phenyl]-1,3,4-oxadiazol-2-yl]butan-2-yl]oxy]-4,4-dimethylpyrrolidin-3-yl [(3S)-1,2-dioxo-1-[[(1S)-1-phenylethyl]amino]heptan-3-yl]carbamate [Pan 2010]; (3S)-1-[[(3R)-2,2-dimethyl-6-phenylhexan-3-yl]oxy]-4,4-dimethylpyrrolidin-3-yl [(3S)-1,2-dioxo-1-[[(1R)-1-phenylethyl]amino]heptan-3-yl]carbamate [Pan 2010]; (3S)-1-[[(3R)-4,4-dimethyl-1-phenylpentan-3-yl]oxy]-4,4-dimethylpyrrolidin-3-yl [(3S)-1,2-dioxo-1-[[(1R)-1-phenylethyl]amino]heptan-3-yl]carbamate [Pan 2010]; (3S)-1-[[(3S)-1-(1-benzothiophen-2-ylcarbonyl)-4,4-dimethylpyrrolidin-3-yl]oxy]-4,4-dimethylpyrrolidin-3-yl [(3S)-1,2-dioxo-1-[[(1R)-1-phenylethyl]amino]heptan-3-yl]carbamate [Pan 2010]; (3S)-1-[[(3S)-1-benzoyl-4,4-dimethylpyrrolidin-3-yl]oxy]-4,4-dimethylpyrrolidin-3-yl [(3S)-1,2-dioxo-1-[[(1R)-1-phenylethyl]amino]heptan-3-yl]carbamate [Pan 2010]; (3S)-1-[[(3S)-4,4-dimethyl-1-phenylpentan-3-yl]oxy]-4,4-dimethylpyrrolidin-3-yl [(3S)-1,2-dioxo-1-[[(1R)-1-phenylethyl]amino]heptan-3-yl]carbamate [Pan 2010]; (3S)-1-[[1-(4-fluorobenzyl)cyclobutyl]methoxy]-4,4-dimethylpyrrolidin-3-yl [(3S)-1,2-dioxo-1-(1H-pyrazol-5-ylamino)heptan-3-yl]carbamate [Pan 2010]; (3S)-2-oxo-N-[(1R)-1-phenylethyl]-3-[([[1-(2-phenylethyl)cyclobutyl]oxy]acetyl)amino]heptanamide [Pan 2010]; (3S)-2-oxo-N-[(1R)-1-phenylethyl]-3-[([[1-(3-phenylpropyl)cyclobutyl]oxy]acetyl)amino]heptanamide [Pan 2010]; (3S)-3-([[(2-methyl-1-phenylpropan-2-yl)oxy]acetyl]amino)-2-oxo-N-[(1R)-1-phenylethyl]heptanamide [Pan 2010]; (3S)-4,4-dimethyl-1-(1,2-oxazol-5-ylcarbonyl)pyrrolidin-3-yl [(3S)-1,2-dioxo-1-[[(1R)-1-phenylethyl]amino]heptan-3-yl]carbamate [Pan 2010]; (3S)-4,4-dimethyl-1-(4-phenylbutanoyl)pyrrolidin-3-yl [(3S)-1,2-dioxo-1-[[(1R)-1-phenylethyl]amino]heptan-3-yl]carbamate [Pan 2010]; (3S)-4,4-dimethyl-1-(naphthalen-2-ylcarbonyl)pyrrolidin-3-yl [(3S)-1,2-dioxo-1-[[(1R)-1-phenylethyl]amino]heptan-3-yl]carbamate [Pan 2010]; (3S)-4,4-dimethyl-1-(pentan-3-yloxy)pyrrolidin-3-yl [(3S)-1,2-dioxo-1-[[(1R)-1-phenylethyl]amino]heptan-3-yl]carbamate [Pan 2010]
Inhibitors (-) in Homo sapiens: (3S)-4,4-dimethyl-1-(phenylacetyl)pyrrolidin-3-yl [(3S)-1,2-dioxo-1-[[(1R)-1-phenylethyl]amino]heptan-3-yl]carbamate [Pan 2010]; (3S)-4,4-dimethyl-1-(phenylcarbamoyl)pyrrolidin-3-yl [(3S)-1,2-dioxo-1-[[(1R)-1-phenylethyl]amino]heptan-3-yl]carbamate [Pan 2010]; (3S)-4,4-dimethyl-1-(phenylsulfonyl)pyrrolidin-3-yl [(3S)-1,2-dioxo-1-[[(1R)-1-phenylethyl]amino]heptan-3-yl]carbamate [Pan 2010]; (3S)-4,4-dimethyl-1-(pyridin-3-ylcarbonyl)pyrrolidin-3-yl [(3S)-1,2-dioxo-1-[[(1R)-1-phenylethyl]amino]heptan-3-yl]carbamate [Pan 2010]; (3S)-4,4-dimethyl-1-[(2,2,4,4-tetramethylpentan-3-yl)oxy]pyrrolidin-3-yl [(3S)-1,2-dioxo-1-[[(1R)-1-phenylethyl]amino]heptan-3-yl]carbamate [Pan 2010]; (3S)-4,4-dimethyl-1-[(2-phenylethyl)carbamoyl]pyrrolidin-3-yl [(3S)-1,2-dioxo-1-[[(1R)-1-phenylethyl]amino]heptan-3-yl]carbamate [Pan 2010]; (3S)-4,4-dimethyl-1-[4-(trifluoromethyl)benzoyl]pyrrolidin-3-yl [(3S)-1,2-dioxo-1-(1H-pyrazol-3-ylamino)heptan-3-yl]carbamate [Pan 2010]; 1-benzylcyclopentyl [(3S)-1,2-dioxo-1-[[(1R)-1-phenylethyl]amino]heptan-3-yl]carbamate [Pan 2010]; 2-methyl-1-phenylpropan-2-yl [(3S)-1,2-dioxo-1-[[(1R)-1-phenylethyl]amino]heptan-3-yl]carbamate [Pan 2010]; 2-phenylethyl (4S)-4-[[(4S)-4-([[(3S)-1,2-dioxo-1-[[(1R)-1-phenylethyl]amino]heptan-3-yl]carbamoyl]oxy)-3,3-dimethylpyrrolidin-1-yl]oxy]-3,3-dimethylpyrrolidine-1-carboxylate [Pan 2010]; 2-phenylpropan-2-yl [(3S)-1,2-dioxo-1-[[(1R)-1-phenylethyl]amino]heptan-3-yl]carbamate [Pan 2010]; 3-benzylpentan-3-yl [(3S)-1,2-dioxo-1-[[(1R)-1-phenylethyl]amino]heptan-3-yl]carbamate [Pan 2010]; biphenyl-4-yl (4S)-4-([[(3S)-1,2-dioxo-1-[[(1R)-1-phenylethyl]amino]heptan-3-yl]carbamoyl]oxy)-3,3-dimethylpyrrolidine-1-carboxylate [Pan 2010]; biphenyl-4-ylmethyl (4S)-4-([[(3S)-1,2-dioxo-1-[[(1R)-1-phenylethyl]amino]heptan-3-yl]carbamoyl]oxy)-3,3-dimethylpyrrolidine-1-carboxylate [Pan 2010]; naphthalen-2-yl (4S)-4-([[(3S)-1,2-dioxo-1-[[(1R)-1-phenylethyl]amino]heptan-3-yl]carbamoyl]oxy)-3,3-dimethylpyrrolidine-1-carboxylate [Pan 2010]; phenyl (4S)-4-([[(3S)-1,2-dioxo-1-[[(1R)-1-phenylethyl]amino]heptan-3-yl]carbamoyl]oxy)-3,3-dimethylpyrrolidine-1-carboxylate [Pan 2010]; tert-butyl [(3S)-1,2-dioxo-1-(phenylamino)heptan-3-yl]carbamate [Pan 2010]; tert-butyl [(3S)-1,2-dioxo-1-(propan-2-ylamino)heptan-3-yl]carbamate [Pan 2010]; tert-butyl [(3S)-1,2-dioxo-1-[[(1R)-1-phenylethyl]amino]heptan-3-yl]carbamate [Pan 2010]; tert-butyl [(3S)-1,2-dioxo-1-[[(1S)-1-phenylethyl]amino]heptan-3-yl]carbamate [Pan 2010]; tert-butyl [(3S)-1-(benzylamino)-1,2-dioxoheptan-3-yl]carbamate [Pan 2010]
Inhibitors (-) in Homo sapiens: tert-butyl [(3S)-1-amino-1,2-dioxoheptan-3-yl]carbamate [Pan 2010]; balicatib (potent human cathepsin K inhibitor with a high selectivity against human cathepsins B, L and S (> 4800fold, > 500fold and > 65000fold, respectively)) [Broemme 2009]; E-64 [Broemme 2009, Bitu 2013, Mons 2019]; MIV-701/710 [Broemme 2009]; MSX-081 [Broemme 2009]; MV061194 (selective, potent reversible cathepsin K inhibitor) [Broemme 2009]; MV061645 [Broemme 2009]; MV061748 [Broemme 2009]; MV061940 [Broemme 2009]; odanacatib (formely MK-0822) [Broemme 2009]; relicatib (also known as SB-462795, highly potent human cathepsin K inhibitor) [Broemme 2009]; cystatin C [Naumnik 2009]; AFG-495 [Podgorski 2009]; L-873724 (has a greater than 800fold selectivity over other cysteine cathepsins) [Podgorski 2009]; MIV-701 [Podgorski 2009]; odabnacatib (MK-0822) [Podgorski 2009]; ONO-5334 [Podgorski 2009]; odanacatib (MK-0822 or MK-822) [Lewiecki 2009]; balicatib (AAE581) [Chappard 2009]; N2TY (slow-binding inhibitor of cathepsin K) [Novinec 2010]; Stefin A (slow-binding inhibitor of cathepsin K) [Novinec 2010]; E-64 (i.e. L-3-carboxy-trans-2,3-epoxypropionylleucylamido-(4-guanidino)butane) [Cherney 2011]; 4-dihydrotanshinone (potent exosite inhibitor of cathepsin K) [Sharma 2015]; E-64 (i.e. trans-epoxysuccinyl-L-leucylamido(4-guanidino)butane) [Sharma 2015]; SB-357114 (specific inhibitor) [Borel 2012]; E-64 (irreversible inhibitor) [Novinec 2014a, Roy 2012]; NSC13345 (i.e. 2-[(2-carbamoylsulfanylacetyl)-amino]benzoic acid, good selectivity for cathepsin K over related enzymes) [Novinec 2014a]; 3-amino-4-[(tetrahydro-2-furanylmethyl)amino] benzoic acid [Novinec 2014b]; not inhibited by N-benzoyl-4-aminosalicylic acid (NSC159686), (2-biphenylylmethyl)malonic acid (NSC94914), 1,4,7,9B-tetraazaphenalene (NSC81462), 1-[1-(2-phenylethyl)-4-piperidinyl]-methanamine, 2-[(3-nitrophenyl)carbamoyl]benzoic acid (NSC408860), and methyl N-[1-(4-methoxyphenyl)-2,5-dioxopyrrolidin-3-yl]glycinate [Novinec 2014b]; NSC13345 [Novinec 2014b]; NSC1335 [Novinec 2014b]; piperidin-2-yl-[2-(trifluoromethyl)-6-[4-(trifluoromethyl)phenyl]pyridin-4-yl] methanol [Novinec 2014b]; methyl methanethiolsulfonate [Roy 2012]; (2E,4E)-5-(1-hydroxy-2,6,6-trimethyl-4-oxocyclohex-2-en-1-yl)-3-methylpenta-2,4-dienoic acid [Law 2019]; 13-methyl-2H,10H-[1,3]benzodioxolo[5,6-c][1,3]dioxolo[4,5-i]phenanthridin-13-ium [Law 2019]; 3,3'-[(3-carboxy-4-oxocyclohexa-2,5-dien-1-ylidene)methylene]bis(6-hydroxybenzoic acid) [Law 2019]
Inhibitors (-) in Homo sapiens: 6,8-dihydroxy-3-(3,4,5-trihydroxyphenyl)-2,3-dihydro-1,4-benzodioxin-2-yl 3,4,5-trihydroxybenzoate [Law 2019]; acetyl-strophanthidin [Law 2019]; ellipticine [Law 2019]; a fluorescence polarization assay is developed to screen 4761 compounds for substrate-specific ectosteric collagenase inhibitors of cathepsin K. A total of 38 compounds are identified that block the collagenase activity without interfering with the hydrolysis of active site substrates such as the synthetic peptide substrate, benzyloxycarbonyl-Phe-Arg-7-amido-4-methylcoumarin, and gelatin. The identified inhibitors can be divided into two main classes, negatively charged and polyaromatic compounds which suggest the binding to different ectosteric sites [Law 2019]; sclareol [Law 2019]; suramin [Law 2019]; (1'S)-7-(1-aminoethyl)-2-(2-methoxyphenyl)pyrazolo[1,5-a] pyrimidine hydrochloride [Petek 2019]; (1'S)-7-(1-aminoethyl)-2-(3-trifluoromethylphenyl)pyrazolo-[1,5-a]pyrimidine hydrochloride [Petek 2019]; (1'S)-7-(1-aminoethyl)-2-benzyl-3-phenylpyrazolo[1,5-a]pyrimidine hydrochloride [Petek 2019]; (1'S)-7-(1-aminoethyl)-2-phenylpyrazolo[1,5-a]pyrimidine hydrochloride [Petek 2019]; (1'S)-7-(1-aminoethyl)pyrazolo[1,5-a]pyrimidine-3-(N-methylcarboxamide) hydrochloride [Petek 2019]; (1'S)-7-(1-aminoethyl)pyrazolo[1,5-a]pyrimidine-3-carboxylate hydrochloride [Petek 2019]; leupeptazin (isolated from a liquid culture of soil Streptomyces sp. IS2-4) [Kruglyak 2017]; SM934-testosterone (inhibits proliferation and metastasis ability of breast cancer cells via inhibiting the expression of cathepsin K followed by the inhibition of Bcl-xL) [Gu 2019]; kushennol F (shows inhibitory effects on the bone resorption process related to cathepsin K) [Qiu 2016]; Phe-Phe-fluoromethylketone [Qiu 2016]; sophoraflavanone G (shows inhibitory effects on the bone resorption process related to cathepsin K) [Qiu 2016]; 4-fluoro-N-prop-2-yn-1-yl-N2-[(1S)-2,2,2-trifluoro-1-[4'-(methanesulfonyl)[1,1'-biphenyl]-4-yl]ethyl]-L-leucinamide [Mons 2019]; irreversible covalent inhibitors can have a beneficial pharmacokinetic/pharmacodynamics profile but are still often avoided due to the risk of indiscriminate ovalent reactivity and the resulting adverse effects. To overcome this potential liability, we introduced an alkyne moiety as a latent electrophile into small molecule inhibitors of cathepsin K (CatK). Alkyne-based inhibitors do not show indiscriminate thiol reactivity but potently inhibit CatK protease activity by formation of an irreversible covalent bond with the catalytic cysteine residue. Binding mode of alkynes is irreversible and covalent [Mons 2019]
Inhibitors (-) in Homo sapiens: N-(1-ethynylcyclopropyl)-4-fluoro-N2-[(1S)-2,2,2-trifluoro-1-[4'-(methanesulfonyl)[1,1'-biphenyl]-4-yl]ethyl]-L-leucinamide [Mons 2019]; N-(3-bromoprop-2-yn-1-yl)-4-fluoro-N2-[(1S)-2,2,2-trifluoro-1-[4'-(methanesulfonyl)[1,1'-biphenyl]-4-yl]ethyl]-L-leucinamide [Mons 2019]; N-(cyanomethyl)-4-fluoro-N2-[(1S)-2,2,2-trifluoro-1-[4'-(methanesulfonyl)[1,1'-biphenyl]-4-yl]ethyl]-L-leucinamide [Mons 2019]; N-but-3-yn-2-yl-4-fluoro-N2-[(1S)-2,2,2-trifluoro-1-[4'-(methanesulfonyl)[1,1'-biphenyl]-4-yl]ethyl]-L-leucinamide [Mons 2019]; (11R,12R)-14,14-difluoro-34-(methylsulfanyl)-N-(prop-2-yn-1-yl)-11,12,13,14,15,16-hexahydro[11,21:22,31-terphenyl]-12-carboxamide [Lu 2018]; (1R,2R)-5,5-dichloro-2-[4-[4-(methanesulfonyl)phenyl]-1-(2,2,2-trifluoroethyl)-1H-pyrrol-3-yl]-N-(prop-2-yn-1-yl)cyclohexane-1-carboxamide [Lu 2018]; (1R,2R)-5,5-difluoro-2-[4-[4-(methanesulfonyl)phenyl]-1-(2,2,2-trifluoroethyl)-1H-pyrrol-3-yl]-N-(prop-2-yn-1-yl)cyclohexane-1-carboxamide [Lu 2018]; (1R,2R)-N-(1-cyanocyclopropyl)-2-(6-methoxy-1,3,4,5-tetrahydro-2H-pyrido[4,3-b]indole-2-carbonyl)cyclohexane-1-carboxamide [Lu 2018]; (2R)-N-cyano-4-methyl-2-[4'-(piperazin-1-yl)[1,1'-biphenyl]-3-yl]pentanamide [Lu 2018]; (4-[[(2S)-2-([1-[([1,1'-biphenyl]-3-yl)amino]cyclohexane-1-carbonyl]amino)butyl]amino]phenoxy)acetic acid [Lu 2018]; 1,4-anhydro-3,5,6-trideoxy-3-[(1-[4-[2-(4-methylpiperazin-1-yl)-1,3-thiazol-4-yl]benzamido]cyclohexane-1-carbonyl)amino]-L-erythro-hex-2-ulose [Lu 2018]; 1,6-dimethyl-1,2-dihydrophenanthro[1,2-b]furan-10,11-dione [Lu 2018]; 1-(phenoxymethyl)cyclobutyl (3aR,6aS)-6-oxohexahydro-1H-furo[3,2-c]pyrazole-1-carboxylate [Lu 2018]; 1-(phenoxymethyl)cyclobutyl (3aS,6aR)-3-oxohexahydro-4H-furo[3,2-b]pyrrole-4-carboxylate [Lu 2018]; 1-ethyl-2-[(4-methylpiperazin-1-yl)methyl]-6-[3-(trifluoromethyl)phenyl]-2,3-dihydro-1H-indole-4-carbonitrile [Lu 2018]; 1-[(1H-imidazol-4-yl)methyl]-2,3,4,9-tetrahydro-1H-pyrido[3,4-b]indole [Lu 2018]; 2-(2,4-dihydroxyphenyl)-5,7-dihydroxy-6-[5-methyl-2-(prop-1-en-2-yl)hex-4-en-1-yl]-2,3-dihydro-4H-1-benzopyran-4-one [Lu 2018]; 2-amino-4-bromo-N-[1-[(cyanomethyl)carbamoyl]cyclohexyl]benzamide [Lu 2018]; 3-[(6-deoxy-L-mannopyranosyl)oxy]-5-hydroxy-2-(4-methoxyphenyl)-8-(3-methylbut-2-en-1-yl)-4-oxo-4H-1-benzopyran-7-yl D-glucopyranoside [Lu 2018]; 4'-[(1S)-1-([(2S)-1-[(1-cyanocyclopropyl)amino]-4-fluoro-4-methyl-1-oxopentan-2-yl]amino)-2,2,2-trifluoroethyl][1,1'-biphenyl]-4-sulfonic acid [Lu 2018]; 4'-[(1S)-1-([(2S)-1-[(cyanomethyl)amino]-4-methyl-1-oxopentan-2-yl]amino)-2,2,2-trifluoroethyl][1,1'-biphenyl]-4-sulfonic acid [Lu 2018]
Inhibitors (-) in Homo sapiens: 4-(cyclohexylamino)-6-(piperazin-1-yl)-1,3,5-triazine-2-carbonitrile [Lu 2018]; 4-[2-(4-methylpiperazin-1-yl)-4,5-dihydro-1,3-thiazol-4-yl]-N-(1-[[(3S,4R)-2-oxo-4-phenoxyazetidin-3-yl]carbamoyl]cyclohexyl)benzamide [Lu 2018]; 6-[4-[3-(diethylamino)propoxy]-3-(trifluoromethyl)phenyl]-1-ethyl-2,3-dihydro-1H-indole-4-carbonitrile [Lu 2018]; 7-(2,2-dimethylpropyl)-6-[(1,3-dioxo-2,8-diazaspiro[4.5]decan-2-yl)methyl]-7H-pyrrolo[2,3-d]pyrimidine-2-carbonitrile [Lu 2018]; benzyl [(5S,13S)-11,15-dimethyl-5-(2-methylpropyl)-3,6,9,12-tetraoxo-1-phenyl-2-oxa-4,7,11-triazahexadecan-13-yl]carbamate [Lu 2018]; dibenzyl [(2-oxopropane-1,3-diyl)bis[azanediyl[(2S)-4-methyl-1-oxopentane-1,2-diyl]]]biscarbamate [Lu 2018]; ethyl (4S)-4-[(4-fluoro-N-[2,2,2-trifluoro-1-[4'-(methanesulfonyl)[1,1'-biphenyl]-4-yl]ethyl]-L-leucyl)amino]-3-oxopiperidine-1-carboxylate [Lu 2018]; methyl (3S)-3-[(4-fluoro-N-[2,2,2-trifluoro-1-[4'-(methanesulfonyl)[1,1'-biphenyl]-4-yl]ethyl]-L-leucyl)amino]-4-oxopyrrolidine-1-carboxylate [Lu 2018]; methyl 5-hydroxy-7,12-dioxo-7,12-dihydrodinaphtho[1,2-b:2',3'-d]furan-6-carboxylate [Lu 2018]; N'-cyano-N,N',4-trimethyl-2-([11,21:24,31-terphenyl]-14-yl)pentanehydrazide [Lu 2018]; N-(1-cyanocyclopropyl)-4-fluoro-N2-[(1S)-2,2,2-trifluoro-1-[4'-(1-hydroxycyclopropyl)[1,1'-biphenyl]-4-yl]ethyl]-L-leucinamide [Lu 2018]; N-(1-cyanocyclopropyl)-4-fluoro-N2-[(1S)-2,2,2-trifluoro-1-[4'-(2-hydroxypropan-2-yl)[1,1'-biphenyl]-4-yl]ethyl]-L-leucinamide [Lu 2018]; N-(1-cyanocyclopropyl)-N2-[(1S)-1-[4'-[(1R)-2,2-difluoro-1-hydroxyethyl][1,1'-biphenyl]-4-yl]-2,2,2-trifluoroethyl]-4-fluoro-L-leucinamide [Lu 2018]; N-(1-cyanocyclopropyl)-N2-[(1S)-1-[4'-[(1S)-2,2-difluoro-1-hydroxyethyl][1,1'-biphenyl]-4-yl]-2,2,2-trifluoroethyl]-4-fluoro-L-leucinamide [Lu 2018]; N-(3-[[(3R)-3-([1,1'-biphenyl]-3-yl)-5-methylhex-1-en-2-yl]amino]-2-oxopropyl)-4-phenoxybenzene-1-sulfonamide [Lu 2018]; N-(cyanomethyl)-N2-[(1S)-2,2,2-trifluoro-1-[4'-(piperazin-1-yl)[1,1'-biphenyl]-4-yl]ethyl]-L-leucinamide [Lu 2018]; N-cyano-N2-[4-[4-(piperazin-1-yl)phenyl]thiophen-3-yl]-L-leucinamide [Lu 2018]; N-[(1S)-1-cyclohexyl-3-[(2Z)-2-[(4R)-3,4-dimethyl-1,3-thiazolidin-2-ylidene]hydrazinyl]-2,3-dioxopropyl]cycloheptanecarboxamide [Lu 2018]; N-[(2S)-1-[4-(benzyloxy)anilino]butan-2-yl]-N2-(morpholine-4-carbonyl)-L-leucinamide [Lu 2018]; N-[(2S)-1-[4-(morpholin-4-yl)anilino]butan-2-yl]-N2-[(1S)-2,2,2-trifluoro-1-(4-hydroxyphenyl)ethyl]-L-leucinamide [Lu 2018]; N-[(2S)-4-methyl-1-([2-[4-(2-methylpropoxy)anilino]ethyl]amino)-1-oxopentan-2-yl]-2,3-dihydro-1-benzofuran-2-carboxamide [Lu 2018]
Inhibitors (-) in Homo sapiens: N-[(2S)-4-methyl-1-oxo-1-[(3aS,6aR)-3-oxohexahydro-4H-furo[3,2-b]pyrrol-4-yl]pentan-2-yl]-4-(4-methylpiperazin-1-yl)benzamide [Lu 2018]; N-[(2S)-4-methyl-1-oxo-1-[(3aS,7aR)-3-oxohexahydrofuro[3,2-b]pyridin-4(2H)-yl]pentan-2-yl]-4-(4-methylpiperazin-1-yl)benzamide [Lu 2018]; N-[(2S)-4-methyl-1-oxo-1-[[(4R)-3-oxo-1-(pyridine-2-sulfonyl)azepan-4-yl]amino]pentan-2-yl]-2,3-dihydro-1-benzofuran-2-carboxamide [Lu 2018]; N-[(2S)-4-methyl-1-[(3aS,6S,6aR)-6-methyl-3-oxohexahydro-4H-furo[3,2-b]pyrrol-4-yl]-1-oxopentan-2-yl]-4-[2-(1-methylpiperidin-4-yl)-1,3-thiazol-4-yl]benzamide [Lu 2018]; N-[(2S)-4-methyl-1-[[(4S,7R)-7-methyl-3-oxo-1-(pyridine-2-sulfonyl)azepan-4-yl]amino]-1-oxopentan-2-yl]-2,3-dihydro-1-benzofuran-2-carboxamide [Lu 2018]; N-[(4S)-3-oxo-1-(pyridine-2-sulfonyl)azepan-4-yl]-N2-[2,2,2-trifluoro-1-[4'-(methanesulfonyl)[1,1'-biphenyl]-4-yl]ethyl]-L-leucinamide [Lu 2018]; N-[1-[(cyanomethyl)carbamoyl]cyclohexyl]-4-(4-propylpiperazin-1-yl)benzamide [Lu 2018]; N-[1-[(cyanomethyl)carbamoyl]cyclohexyl]-4-[2-(4-methylpiperazin-1-yl)-1,3-thiazol-4-yl]benzamide [Lu 2018]; N2-[(1S)-1-[4'-(1-carbamoylcyclopropyl)[1,1'-biphenyl]-4-yl]-2,2,2-trifluoroethyl]-N-(1-cyanocyclopropyl)-4-fluoro-L-leucinamide [Lu 2018]; N2-[(1S)-1-[4'-(2-amino-2-oxoethyl)[1,1'-biphenyl]-4-yl]-2,2,2-trifluoroethyl]-N-(1-cyanocyclopropyl)-4-fluoro-L-leucinamide [Lu 2018]; N2-[(benzyloxy)carbonyl]-N-[2-oxo-3-[(4-phenoxybenzene-1-sulfonyl)amino]propyl]-L-leucinamide [Lu 2018]; S-[2-[2-(dihydroxymethyl)anilino]-2-oxoethyl] carbamothioate [Lu 2018]; sodium (2S,3S)-3-[[(2S)-4-methyl-1-(2-methylpropoxy)pentan-2-yl]amino]oxirane-2-carboxylate [Lu 2018]
Ki in Homo sapiens: 0.0000000048 mM for N-[(1S)-3-methyl-1-([(4S)-3-oxo-1-[(3-pyridin-2-ylphenyl)acetyl]azepan-4-yl]carbamoyl)butyl]-5-(2-morpholin-4-ylethoxy)-1-benzofuran-2-carboxamide [Marquis 2001a]; 0.0000016 mM for benzofuran-2-carboxylic acid [(S)-3-methyl-1-[2-oxo-3-(pyridin-2-ylsulfonylamino)propylcarbamoyl]butyl]amide [Marquis 2001a]; 0.000002 mM for ((S)-1-[1-[4(R,S)-((S)-2-benzyloxycarbonylamino-4-methylpentanoylamino)-3-oxoazepan-1-yl]methanoyl]-3-methylbutl)carbamic acid benzyl ester (the faster eluting diastereomer C34H46N4O7*0.4H2O) [Marquis 2001a]; 0.0000047 mM for N-[(1S)-3-methyl-1-(((4R)-3-oxo-1-[(3-pyridin-2-ylphenyl)acetyl]azepan-4-yl)carbamoyl)butyl]-5-(2-morpholin-4-ylethoxy)-1-benzofuran-2-carboxamide [Marquis 2001a]; 0.000015 mM for ((S)-1-[1-[4(R,S)-((S)-2-benzyloxycarbonylamino-4-methylpentanoylamino)-3-oxoazepan-1-yl]methanoyl]-3-methylbutl)carbamic acid benzyl ester (the slower eluting diastereomer C34H46N4O7*0.3H2O) [Marquis 2001a]; 0.000054 mM for N-[(1S)-1-((3-hydroxy-1-[(3-pyridin-2-ylphenyl)acetyl]azepan-4-yl)carbamoyl)-3-methylbutyl]-5-(2-morpholin-4-ylethoxy)-1-benzofuran-2-carboxamide [Marquis 2001a]; 0.00027 mM for procathepsin L (pH 5.5, room temperatur) [Guay 2000]; 0.00055 mM for procathepsin K (pH 5.5, room temperatur) [Guay 2000]; 0.0007 mM for procathepsin S (pH 5.5, room temperatur) [Guay 2000]; 0.00002 mM for N-[(1-cyano-3-azetidinyl)methyl]benzenesulfonamide (pH 5.5, room temperature) [Falgueyret 2001]; 0.00009 mM for N-(1-cyano-3pyrrolidinyl)benzenesulfonamide (pH 5.5, room temperature) [Falgueyret 2001]; 0.00014 mM for benzyl 1-cyano-3-pyrrolidinylcarbamate (pH 5.5, room temperature) [Falgueyret 2001]; 0.0000026 mM for cathepsin K propeptide (25°C, pH 6) [Billington 2000]; 0.000147 mM for cathepsin K propeptide (25°C, pH 4) [Billington 2000]; 0.0000027 mM for 2,2'-N,N'-bis(benzyloxycarbonyl)-L-leucinylcarbohydrazide (pH 5.5, room temperature) [Bossard 1999]; 0.000006 mM for Boc-1-(N-benzyloxycarbonylleucyl)-5-(phenylalanylleucyl)carbohydrazide (37°C, pH 5.6) [Wang 2002]; 0.0000066 mM for mPEG-1-(N-benzyloxycarbonylleucyl)-5-(phenylalanylleucyl)carbohydrazide (37°C, pH 5.6) [Wang 2002]; 0.0000097 mM for 1-(N-benzyloxycarbonylleucyl)-5-(phenylalanylleucyl)carbohydrazide (37°C, pH 5.6) [Wang 2002]; 0.0000113 mM for STPHPMA-1-(N-benzyloxycarbonylleucyl)-5-(phenylalanylleucyl)carbohydrazide (37°C, pH 5.6) [Wang 2002]; 0.00027 mM for PHPMA-1-(N-benzyloxycarbonylleucyl)-5-(phenylalanylleucyl)carbohydrazide (37°C, pH 5.6) [Wang 2002]
Ki in Homo sapiens: 0.000392 mM for PHPMAGG-1-(N-benzyloxycarbonylleucyl)-5-(phenylalanylleucyl)carbohydrazide (37°C, pH 5.6) [Wang 2002]; 0.000001 mM for piperidine-4-carboxylic acid [3-methyl-1[1-(naphtho[1,2-d]oxazole-2-carbonyl)-3-phenyl-propylcarbamoyl]-butyl]-amide trifluoroacetate (21-24°C, pH 5.5) [McGrath 2003]; 0.0000006 mM for ((S)-1-[[(3R,S)-((S)-2-benzyloxycarbonylmethylamino-4-methylpentanoylamino)-4-oxopyrrolidin-1-yl]methanoyl]-3-methylbutyl)carbamic acid benzyl ester [Marquis 2001b]; 0.0000023 mM for ((S)-1-[[(3R,S)-((S)-2-benzyloxycarbonylamino-4-methylpentanoylamino)-4-oxopyrrolidin-1-yl]methanoyl]-3-methylbutyl)carbamic acid benzyl ester [Marquis 2001b]; 0.000044 mM for quinoline-2-carboxylic acid [(S)-1-((3R,S)-4-oxotetrahydrofuran-3ylcarbamoyl)-3-methylbutyl]amide [Marquis 2001b]; 0.00014 mM for [(S)-1-((3R,S)-4-oxotetrahydrofuran-3-ylcarbamoyl)-3-methylbutyl]carbamic acid benzyl ester [Marquis 2001b]; 0.00015 mM for [(S)-1-((4R,S)-3-oxotetrahydropyran-4-ylcarbamoyl)-3-methylbutyl]carbamic acid benzyl ester [Marquis 2001b]; 0.00025 mM for [(S)-1-((3R,S)-1-acetyl-4-oxopyrrolidin-3-ylcarbamoyl)-3-methylbutyl]carbamic acid benzyl ester [Marquis 2001b]; 0.000011 mM for N-(2,3-dichlorophenyl)triazolyl-L-leucine-(2-(4-methoxy)phenylaminoethyl)amide (standard assay conditions) [Altmann 2002]; 0.000015 mM for N-4-benzyloxybenzoyl-L-leucine-(2-(4-methoxy)phenylaminoethyl)amide (standard assay conditions) [Altmann 2002]; 0.00000025 mM for N-(1-[(cyanomethyl)carbamoyl]cyclohexyl)-4-(2-[(4-methylpiperazin-1-yl)amino]-1,3-thiazol-4-yl)benzamide [Palmer 2005]; 0.00000029 mM for 4-[2-(4-tert-butylpiperazin-1-yl)-1,3-thiazol-4-yl]-N-(1-[(cyanomethyl)carbamoyl]cyclohexyl)benzamide [Palmer 2005]; 0.00000045 mM for 4-[2-(1,4'-bipiperidin-1'-yl)-1,3-thiazol-4-yl]-N-(1-[(cyanomethyl)carbamoyl]cyclohexyl)benzamide [Palmer 2005]; 0.00000047 mM for N-(1-[(cyanomethyl)carbamoyl]cyclohexyl)-4-(2-[4-(tetrahydro-2H-pyran-4-yl)piperazin-1-yl]-1,3-thiazol-4-yl)benzamide [Palmer 2005]; 0.00000048 mM for N-(1-[(cyanomethyl)carbamoyl]cyclohexyl)-4-(2-[4-(2-methoxyethyl)piperazin-1-yl]-1,3-thiazol-4-yl)benzamide [Palmer 2005]; 0.00000057 mM for N-(1-[(cyanomethyl)carbamoyl]cyclohexyl)-4-[2-(piperidin-4-yloxy)-1,3-thiazol-4-yl]benzamide [Palmer 2005]; 0.00000059 mM for N-(1-[(cyanomethyl)carbamoyl]cyclohexyl)-4-(2-(4-[(1-methylethyl)amino]piperidin-1-yl)-1,3-thiazol-4-yl)benzamide [Palmer 2005]; 0.00000067 mM for N-(1-[(cyanomethyl)carbamoyl]cyclohexyl)-4'-[(1-methylpiperidin-3-yl)oxy]biphenyl-4-carboxamide [Palmer 2005]

References:
[Marquis 2001a] Marquis, R.W.; Ru, Y.; LoCastro, S.M.; Zeng, J.; et al. Azepanone-based Inhibitors of human and rat cathepsin K (2001), J. Med. Chem., 44, 1380-1395.
[Guay 2000] Guay, J.; Falgueyret, J.P.; Ducret, A.; Percival, M.D.; Mancini, J.A. Potency and selectivity of inhibition of cathepsin K, L and S by their respective propeptides (2000), Eur. J. Biochem., 267, 6311-6318.
[Falgueyret 2001] Falgueyret, J.P.; Oballa, R.M.; Okamoto, O.; Wesolowski, G.; Aubin, Y.; Rydzewski, R.M.; Prasit, P.; Riendeau, D.; Rodan, S.B.; Percival, M.D. Novel, nonpeptidic cyanamides as potent and reversible inhibitors of human cathepsins K and L (2001), J. Med. Chem., 44, 94-104.
[Billington 2000] Billington, C.J.; Mason, P.; Magny, M.C.; Mort, J.S. The slow-binding inhibition of cathepsin K by its propeptide (2000), Biochem. Biophys. Res. Commun., 276, 924-929.
[Bossard 1999] Bossard, M.J.; Tomaszek, T.A.; Levy, M.A.; Ijames, C.F.; Huddleston, M.J.; Briand, J.; Thompson, S.; Halpert, S.; Veber, D.F.; Carr, S.A.; Meek, T.D.; Tew, D.G. Mechanism of inhibition of cathepsin K by potent, selective 1,5-Diacylcarbohydrazides: A new class of mechanism-based inhibitors of thiol proteases (1999), Biochemistry, 38, 15893-15902.
[Wang 2002] Wang, D.; Pechar, M.; Li, W.; Kopeckova, P.; Bromme, D.; Kopecek, J. Inhibition of cathepsin K with lysosomotropic macromolecular inhibitors (2002), Biochemistry, 41, 8849-8859.
[McGrath 2003] McGrath, M.E.; Sprengeler, P.A.; Hill, C.M.; Martichonok, V.; Cheung, H.; Somoza, J.R.; Palmer, J.T.; Janc, J.W. Peptide ketobenzoxazole inhibitors bound to cathepsin K (2003), Biochemistry, 42, 15018-15028.
[Marquis 2001b] Marquis, R.W.; Ru, Y.; Zeng, J.; Trout, R.E.; LoCastro, S.M.; Gribble, A.D.; Witherington, J.; Fenwick, A.E.; Garnier, B.; Tomaszek, T.; Tew, D.; Hemling, M.E.; Quinn, C.J.; Smith, W.W.; Zhao, B.; McQueney, M.S.; Janson, C.A.; D'Alessio, K.; Veber, D.F. Cyclic ketone inhibitors of the cysteine protease cathepsin K (2001), J. Med. Chem., 44, 725-736.
[Altmann 2002] Altmann, E.; Renaud, J.; Green, J.; Farley, D.; Cutting, B.; Jahnke, W. Arylaminoethyl amides as novel non-covalent cathepsin K inhibitors (2002), J. Med. Chem., 45, 2352-2354.
[Palmer 2005] Palmer, J.T.; Bryant, C.; Wang, D.X.; Davis, D.E.; Setti, E.L.; Rydzewski, R.M.; Venkatraman, S.; Tian, Z.Q.; Burrill, L.C.; Mendonca, R.V.; Springman, E.; McCarter, J.; Chung, T.; Cheung, H.; Janc, J.W.; McGrath, M.; Somoza, J.R.; Enriquez, P.; Yu, Z.W.; Strickley, R.M.; Liu, L.; Venuti, M.C.; Percival, M.D.; et al Design and synthesis of tri-ring P3 benzamide-containing aminonitriles as potent, selective, orally effective inhibitors of cathepsin K (2005), J. Med. Chem., 48, 7520-7534.
[Teno 2010] Teno, N.; Masuya, K. Orally bioavailable cathepsin K inhibitors with pyrrolopyrimidine scaffold (2010), Curr. Top. Med. Chem., 10, 752-766.
[Pan 2010] Pan, X.; Tan, N.; Zeng, G.; Huang, H.; Yan, H. 3D QSAR studies on ketoamides of human cathepsin K inhibitors based on two different alignment methods (2010), Eur. J. Med. Chem., 45, 667-681.
[Broemme 2009] Broemme, D.; Lecaille, F. Cathepsin K inhibitors for osteoporosis and potential off-target effects (2009), Expert Opin. Investig. Drugs, 18, 585-600.
[Naumnik 2009] Naumnik, W.; Niklinska, W.; Ossolinska, M.; Chyczewska, E. Serum cathepsin K and cystatin C concentration in patients with advanced non-small-cell lung cancer during chemotherapy (2009), Folia Histochem. Cytobiol., 47, 207-213.
[Podgorski 2009] Podgorski, I. Future of anticathepsin K drugs: dual therapy for skeletal disease and atherosclerosis? (2009), Future Med. Chem., 1, 21-34.
[Lewiecki 2009] Lewiecki, E.M. Odanacatib, a cathepsin K inhibitor for the treatment of osteoporosis and other skeletal disorders associated with excessive bone remodeling (2009), IDrugs, 12, 799-809.
[Chappard 2009] Chappard, D.; Libouban, H.; Mindeholm, L.; Basle, M.F.; Legrand, E.; Audran, M. The cathepsin K inhibitor AAE581 induces morphological changes in osteoclasts of treated patients (2009), Microsc. Res. Tech., 73, 726-732.
[Novinec 2010] Novinec, M.; Kovacic, L.; Lenarcic, B.; Baici, A. Conformational flexibility and allosteric regulation of cathepsin K (2010), Biochem. J., 429, 379-389.
[Cherney 2011] Cherney, M.M.; Lecaille, F.; Kienitz, M.; Nallaseth, F.S.; Li, Z.; James, M.N.; Broemme, D. Structure-activity analysis of cathepsin K/chondroitin 4-sulfate interactions (2011), J. Biol. Chem., 286, 8988-8998.
[Sharma 2015] Sharma, V.; Panwar, P.; O'Donoghue, A.J.; Cui, H.; Guido, R.V.; Craik, C.S.; Broemme, D. Structural requirements for the collagenase and elastase activity of cathepsin K and its selective inhibition by an exosite inhibitor (2015), Biochem. J., 465, 163-173.
[Borel 2012] Borel, O.; Gineyts, E.; Bertholon, C.; Garnero, P. Cathepsin K preferentially solubilizes matured bone matrix (2012), Calcif. Tissue Int., 91, 32-39.
[Novinec 2014a] Novinec, M.; Korenc, M.; Caflisch, A.; Ranganathan, R.; Lenarcic, B.; Baici, A. A novel allosteric mechanism in the cysteine peptidase cathepsin K discovered by computational methods (2014), Nat. Commun., 5, 3287.
[Bitu 2013] Bitu, C.C.; Kauppila, J.H.; Bufalino, A.; Nurmenniemi, S.; Teppo, S.; Keinaenen, M.; Vilen, S.T.; Lehenkari, P.; Nyberg, P.; Coletta, R.D.; Salo, T. Cathepsin K is present in invasive oral tongue squamous cell carcinoma in vivo and in vitro (2013), PLoS ONE, 8, e70925.
[Novinec 2014b] Novinec, M.; Lenarcic, B.; Baici, A. Probing the activity modification space of the cysteine peptidase cathepsin K with novel allosteric modifiers (2014), PLoS ONE, 9, e106642.
[Roy 2012] Roy, S.; Dattagupta, J.; Biswas, S. Expression of recombinant human cathepsin K is enhanced by codon optimization (2012), Process Biochem., 47, 1944-1947.
[Law 2019] Law, S.; Du, X.; Panwar, P.; Honson, N.S.; Pfeifer, T.; Roberge, M.; Broemme, D. Identification of substrate-specific inhibitors of cathepsin K through high-throughput screening (2019), Biochem. J., 476, 499-512 .
[Petek 2019] Petek, N.; Stefane, B.; Novinec, M.; Svete, J. Synthesis and biological evaluation of 7-(aminoalkyl)pyrazolo[1,5-a]pyrimidine derivatives as cathepsin K inhibitors (2019), Bioorg. Chem., 84, 226-238 .
[Kruglyak 2017] Kruglyak, N.; Williams, D.E.; Chen, H.; Law, S.; Kaleta, J.; Villanueva, I.; Davies, J.E.; Andersen, R.J.; Broemme, D. Leupeptazin, a highly modified tripeptide isolated from cultures of a Streptomyces sp. inhibits cathepsin K (2017), Bioorg. Med. Chem. Lett., 27, 1397-1400 .
[Gu 2019] Gu, X.; Peng, Y.; Zhao, Y.; Liang, X.; Tang, Y.; Liu, J. A novel derivative of artemisinin inhibits cell proliferation and metastasis via down-regulation of cathepsin K in breast cancer (2019), Eur. J. Pharmacol., 858, 172382 .
[Qiu 2016] Qiu, Z.C.; Dong, X.L.; Dai, Y.; Xiao, G.K.; Wang, X.L.; Wong, K.C.; Wong, M.S.; Yao, X.S. Discovery of a new class of cathepsin K inhibitors in Rhizoma Drynariae as potential candidates for the treatment of osteoporosis (2016), Int. J. Mol. Sci., 17, E2116 .
[Mons 2019] Mons, E.; Jansen, I.D.C.; Loboda, J.; van Doodewaerd, B.R.; Hermans, J.; Verdoes, M.; van Boeckel, C.A.A.; van Veelen, P.A.; Turk, B.; Turk, D.; Ovaa, H. The Alkyne moiety as a latent electrophile in irreversible covalent small molecule inhibitors of cathepsin K (2019), J. Am. Chem. Soc., 141, 3507-3514 .
[Lu 2018] Lu, J.; Wang, M.; Wang, Z.; Fu, Z.; Lu, A.; Zhang, G. Advances in the discovery of cathepsin K inhibitors on bone resorption (2018), J. Enzyme Inhib. Med. Chem., 33, 890-904 .